Organism: Staphylococcus epidermidis (strain ATCC 35984 / DSM 28319 / BCRC 17069 / CCUG 31568 / BM 3577 / RP62A)

Member: Probable quinol oxidase subunit 1, gene qoxB (SERP0645), UniProt Q5HQB0, EC 1.10.3.-
  2 a quinol + O2 = 2 a quinone + 2 H2O [RHEA:55376]
  Cofactors: Cu cation, ferriheme a
  Location: Cell membrane; Multi-pass membrane protein

Pathway: oxidative phosphorylation (energy metabolism) in Staphylococcus epidermidis (strain ATCC 35984 / DSM 28319 / BCRC 17069 / CCUG 31568 / BM 3577 / RP62A).
